Caption: (A) Dachs might bridge Zyx and Wts within a trimeric complex; the simplest version of this model (stoichiometric amounts) would predict that in order for Zyx to be co-precipitated with Wts, Dachs and Zyx levels within the complex would have to be equivalent, which was not observed. (B) Dachs might induce a conformational change in Zyx (either directly through binding as shown or by recruiting other factors), exposing the LIM domains and enabling them to bind Wts. (C) illustrates the distinct roles of the LIM-domain proteins Zyx and Jub in Hippo signaling. Zyx influences the levels of Wts protein, presumably by promoting Wts degradation, whereas Jub inhibits Wts activation. The ability of Zyx to interact with Wts is regulated by Dachs, and Dachs in turn is regulated by Fat.
Paper: Zyxin Links Fat Signaling to the Hippo Pathway. Cordelia Rauskolb, et al. PLoS Biol. 2011 Jun;9(6):e1000624. PMC3110180, F8
Pathway figure: Zyxin Links Fat Signaling to the Hippo Pathway
